# energy-converting hydrogenase B subunit M
KEGG ortholog K14122
Symbol: ehbM

Functional classification:
  KEGG Orthology (KO) > Not Included in Pathway or Brite > Unclassified: metabolism > Energy metabolism

Cross-references:
  COG: COG3260

References:
  Thauer RK et al. Methanogenic archaea: ecologically relevant differences in energy conservation. Nat Rev Microbiol 6:579-91 (2008) doi:10.1038/nrmicro1931
  Tersteegen A and Hedderich R. Methanobacterium thermoautotrophicum encodes two multisubunit membrane-bound [NiFe] hydrogenases. Transcription of the operons and sequence analysis of the deduced proteins. Eur J Biochem 264:930-43 (1999) doi:10.1046/j.1432-1327.1999.00692.x
  Anderson I et al. Genomic characterization of methanomicrobiales reveals three classes of methanogens. PLoS One 4:e5797 (2009) doi:10.1371/journal.pone.0005797
